Compound: Grixazone B
KEGG compound C20799

[Properties]
* Formula: C18H15N3O7S
* Exact mass: 417.0631
* Mol weight: 417.3926

[Reactions]
* 2 3-Amino-4-hydroxybenzoate + Acetylcysteine + 2 Oxygen <=> Grixazone B + 4 H2O + CO2 (R10720, EC 1.10.3.15)

[Pathways]
* Biosynthesis of various other secondary metabolites (map00997)
* Metabolic pathways (map01100)
* Biosynthesis of secondary metabolites (map01110)

[Modules]
* Grixazone biosynthesis, aspartate 4-semialdehyde => grixazone B (M00905)

[Classification]
* Secondary metabolites in pathway maps [br08011.html] > Biosynthetic pathways and modules of secondary metabolites

[Cross-references]
* PubChem: 254741266
